Organism: Homo sapiens

Regulation collected from pathway and interaction resources:
FOXP3 (Forkhead box protein P3) regulates transcription of [this gene product] [HTRIdb; PMID 20554955]

Intercellular roles and location: intracellular

Target: PRPF39
Identifier: Q86UA1
Protein name: Pre-mRNA-processing factor 39